Text mining of the figure suggests these Homo sapiens genes: TYRP1, MITF, EDNRB, VDR

Caption: Diagram of the vitamin D regulatory mechanism. Vitamin D3 regulates calcium-binding proteins to improve intracellular calcium ion homeostasis and promote melanosome maturation. Simultaneously, its primary active metabolic form, 1,25-dihydroxyvitamin D3 (1,25(OH)2D3), activates the vitamin D receptor (VDR) or endothelin receptor (EDNRB) signalling pathways. By modulating MITF expression, it influences melanin formation. Data from Osborne and Hutchinson [77]. Created with BioGDP.com [111]
Paper: Regulatory mechanisms of nutritional factors on melanin deposition in Taihe Silky Fowls: review. Langlang Fu, et al. Anim Biosci. 2026 Jun;39(6). PMC13243921, F5
Pathway figure: Vitamin D regulatory mechanism
